Participants:
- (13Z)-docosenoyl-CoA [erucoyl-CoA(4−)]: CHEBI:74068; formula C43H72N7O17P3S, charge -4; SMILES CCCCCCCC/C=C\CCCCCCCCCCCC(=O)SCCNC(=O)CCNC(=O)[C@H](O)C(C)(C)COP(=O)([O-])OP(=O)([O-])OC[C@H]1O[C@@H](n2cnc3c(N)ncnc32)[C@H](O)[C@@H]1OP(=O)([O-])[O-]
- sphing-4-enine [sphingosine(1+)]: CHEBI:57756; formula C18H38NO2, charge 1; SMILES CCCCCCCCCCCCC/C=C/[C@@H](O)[C@@H]([NH3+])CO
- N-(13Z-docosenoyl)-sphing-4-enine [N-[(13Z)-docosenoyl]sphingosine]: CHEBI:84701; formula C40H77NO3, charge 0; SMILES CCCCCCCC/C=C\CCCCCCCCCCCC(=O)N[C@@H](CO)[C@H](O)/C=C/CCCCCCCCCCCCC
- CoA [coenzyme A(4−)]: CHEBI:57287; formula C21H32N7O16P3S, charge -4; SMILES CC(C)(COP(=O)([O-])OP(=O)([O-])OC[C@H]1O[C@@H](n2cnc3c(N)ncnc32)[C@H](O)[C@@H]1OP(=O)([O-])[O-])[C@@H](O)C(=O)NCCC(=O)NCCS
- H(+) [hydron]: CHEBI:15378; formula H, charge 1; SMILES [H+]
Reaction SMILES (left to right): CCCCCCCC/C=C\CCCCCCCCCCCC(=O)SCCNC(=O)CCNC(=O)[C@H](O)C(C)(C)COP(=O)([O-])OP(=O)([O-])OC[C@H]1O[C@@H](N2C=NC3=C2N=CN=C3N)[C@H](O)[C@@H]1OP(=O)([O-])[O-].CCCCCCCCCCCCC/C=C/[C@@H](O)[C@@H]([NH3+])CO>>CCCCCCCC/C=C\CCCCCCCCCCCC(=O)N[C@@H](CO)[C@H](O)/C=C/CCCCCCCCCCCCC.CC(C)(COP(=O)([O-])OP(=O)([O-])OC[C@H]1O[C@@H](N2C=NC3=C2N=CN=C3N)[C@H](O)[C@@H]1OP(=O)([O-])[O-])[C@@H](O)C(=O)NCCC(=O)NCCS.[H+]
Status: approved, chemically balanced.

Literature: PMID:31916624

These participants make up RHEA:64044: (13Z)-docosenoyl-CoA + sphing-4-enine = N-(13Z-docosenoyl)-sphing-4-enine + CoA + H(+)
Gene Ontology function: GO:0050291 sphingosine N-acyltransferase activity
Specific form of: sphing-4-enine + a fatty acyl-CoA = an N-acylsphing-4-enine + CoA + H(+) (RHEA:23768)
